Organism: Yersinia pestis bv. Antiqua (strain Nepal516)

Sub-pathway: dimethylallyl diphosphate from (2E)-4-hydroxy-3-methylbutenyl diphosphate
Step 1 of 1: 4-hydroxy-3-methylbut-2-enyl diphosphate reductase, gene ispH (YPN_0350), UniProt Q1CMU8, EC 1.17.7.4
  isopentenyl diphosphate + 2 oxidized [2Fe-2S]-[ferredoxin] + H2O = (2E)-4-hydroxy-3-methylbut-2-enyl diphosphate + 2 reduced [2Fe-2S]-[ferredoxin] + 2 H(+) [RHEA:24488]
  dimethylallyl diphosphate + 2 oxidized [2Fe-2S]-[ferredoxin] + H2O = (2E)-4-hydroxy-3-methylbut-2-enyl diphosphate + 2 reduced [2Fe-2S]-[ferredoxin] + 2 H(+) [RHEA:24825]
  Cofactors: [4Fe-4S] cluster
  Function: Catalyzes the conversion of 1-hydroxy-2-methyl-2-(E)-butenyl 4-diphosphate (HMBPP) into a mixture of isopentenyl diphosphate (IPP) and dimethylallyl diphosphate (DMAPP). Acts in the terminal step of the DOXP/MEP pathway for isoprenoid precursor biosynthesis.
  Evidence for the pathway: by sequence model

Pathway: dimethylallyl diphosphate biosynthesis (isoprenoid biosynthesis) in Yersinia pestis bv. Antiqua (strain Nepal516).
